DTTP biosynthesis in Trypanosoma brucei brucei

Class: Pyrimidine metabolism

Member: Bifunctional dihydrofolate reductase-thymidylate synthase, UniProt Q27783, EC 1.5.1.3, 2.1.1.45
  dUMP + (6R)-5,10-methylene-5,6,7,8-tetrahydrofolate = 7,8-dihydrofolate + dTMP [RHEA:12104]
  (6S)-5,6,7,8-tetrahydrofolate + NADP(+) = 7,8-dihydrofolate + NADPH + H(+) [RHEA:15009]
  Function: Bifunctional enzyme. Involved in de novo dTMP biosynthesis. Key enzyme in folate metabolism. Catalyzes an essential reaction for de novo glycine and purine synthesis, DNA precursor synthesis, and for the conversion of dUMP to dTMP (By similarity).
